piperine biosynthesis

Organisms with evidence: Piper nigrum
Source: PlantCyc 17.0

Reaction steps:
1. feruperare + dioxygen + a reduced [NADPH-hemoprotein reductase] => (E,E)-piperate + H2O + an oxidized [NADPH-hemoprotein reductase] (EC 1.14.19; RXN-23596)
   no enzyme is linked to this step in the database
2. (E,E)-piperate + coenzyme A + ATP => (E,E)-piperoyl-CoA + ADP + phosphate (EC 6.2.1; RXN-23595)
   no enzyme is linked to this step in the database
3. 1-piperidinium + (E,E)-piperoyl-CoA => H+ + piperine + coenzyme A (EC 2.3.1.145; PIPERIDINE-N-PIPEROYLTRANSFERASE-RXN)
   enzyme: piperidine piperoyltransferase [Piper nigrum], gene not recorded

Identifier: PWY-5752
Pathway class: Pyrrolidine, Piperidine and Pyridine Alkaloid Biosynthesis
Expected taxonomic range: Piperaceae
References: PMID 17987447

Summary:
Piperine is an alkaloid that gives the pungent flavor of black pepper (Piper nigrum) and related species. Piperine in diet can stimulate the digestive enzymes of pancreas and enhance the digestive capacity. It has also been documented to enhance the bioavailability of a number of therapeutic drugs. Although non-genotoxic, piperine has been found to have anti-mutagenic and anti-tumor influences (see a recent review[PMID 17987447]). Very little is known of its biosynthesis route. A substrate-specific piperoyltransferase activity detected in the shoots of black pepper showed that piperine can be synthesized from piperidine and piperoyl-CoA. The reaction forming an acid-amide linkage is analogous of hydroxycinnamic acid tyramine amides biosynthesis. No reports are available on the reactions leading to the two precursors of piperine, piperidine and piperoyl-CoA.
